Oxysterol-Induced Osteogenic Differentiation of Marrow Stromal Cells is Regulated by Dkk-1 Inhibitable and PI3-Kinase Mediated Signaling
Oxysterol-Induced Osteogenic Differentiation of Marrow Stromal Cells is Regulated by Dkk-1 Inhibitable and PI3-Kinase Mediated Signaling. Christopher M. Amantea, et al. J Cell Biochem. ;105(2):424-436. PMC2574814, F7

Oxysterols activate two distinct signaling pathways: 1) the hedgehog signaling pathway, and 2) a Dkk-1-inhibitable & β-catenin/TCF/Lef independent pathway. Activation of these pathways mediate osteogenic differentiation of MSC and cooperatively or distinctly regulate the markers and genes associated with osteogenic differentiation and Wnt signaling including alkaline phosphatase (ALP) activity, osteocalcin (OCN) mRNA expression, Wif-1 and Nkd2 expression, and matrix mineralization.

Candidate Mus musculus genes, from OCR of the figure and alias matching: Ctnnb1, alp, Nkd2
